Pathway figure: The Homeostatic Unfolded Protein Response in Diabetic Nephropathy
Paper: Regulation of the Homeostatic Unfolded Protein Response in Diabetic Nephropathy. Hongjie Wang, et al. Pharmaceuticals (Basel). 2022 Apr;15(4):401. PMC9030951, F1
Text mining of the figure suggests these Homo sapiens genes: APC, XBP1, BAX, EIF2A, ATF4, BID, TXNIP, ATF6

Caption: (a,b): Scheme showing adaptive (homeostatic) and maladaptive unfolded protein response (UPR) in diabetic nephropathy (DN). Adaptive UPR: Accumulation of misfolded proteins within the ER causes ER stress, which is sensed by the three major ER-transmembrane proteins IRE1, PERK, and ATF6. IRE1 pathway: Upon activation, IRE1 through its endoribonuclease activity induces the splicing of ER-transcription factor XBP1. The spliced XBP1 (sXBP1) translocates to the nucleus and induces the expression of genes that encode proteins involved in mitigation of ER stress. Independent of IRE1 activation, the nuclear translocation of sXBP1 is mediated by insulin and coagulation protease activated protein C (aPC). Within the insulin sensitive renal podocytes, insulin signaling via insulin receptor and the downstream regulatory subunits of PI3Kinase, p85α, and p85β promotes nuclear translocation of sXBP1. Akin to insulin, aPC signaling via protease activated receptors promotes nuclear translocation of sXBP1 in a p85α and a p85β dependent fashion. Both insulin and aPC signaling in glomerular cell types (podocytes and endothelial cells) specifically activates sXBP1 dependent proteostasis pathway, without inducing PERK or ATF6 pathways. During severe or unmitigated ER stress, IRE1α-RNase can also cleave ER-localized mRNAs or non-coding functional RNAs, leading to their degradation through regulated IRE1-dependent decay (RIDD). RIDD not only reduces the ER protein folding load, but also modulates inflammation, metabolism, and inflammasome signaling pathway. Additionally, the cytoplasmic domain of IRE1α serves as a scaffold, which recruits adaptor proteins (e.g., tumor necrosis factor receptor-associated factor (TRAF). The IRE1/TRAF complexes activate inflammatory responses under non-canonical ER stress conditions. PERK pathway: Upon activation, PERK induces the phosphorylation of eIF2α which transiently attenuates the translation in order to reduce protein synthesis. Concomitant activation of stress inducible transcription factor ATF4 induces the expression of genes that are involved in redox homeostasis, amino acid metabolism, autophagy, ER-protein folding, and apoptosis. Additionally, ATF4 participates in a feedback loop mediated by PPI and GADD34 to dephosphorylate eIF2α and to restore protein synthesis. However, severe ER stress may trigger ATF4-dependent cell death program by activation of CHOP. Thus, the magnitude of ER stress and the disease-specific stimuli may disparately modulate PERK-ATF4 dependent adaptive and maladaptive cellular responses. ATF6 pathway: Upon activation ATF6 relocates to the Golgi-complex. Within the Golgi-complex the full length ATF6α-p90 undergoes proteolytic cleavage mediated by site1 and site2 proteases (S1P and S2P), resulting in a highly active transcription factor ATF6α-p50, which translocates to the nucleus to induce gene expression. ATF6 induces the expression of genes that are involved in ER-protein folding, protein secretion, ERAD, autophagy, and apoptosis. b: Maladaptive UPR in diabetic nephropathy (DN). The disease-specific stimuli (for e.g., hyperglycemia) in chronic DN coupled with loss of insulin or insulin resistance diminishes the nuclear translocation of sXBP1. Subsequently, chronic hyperglycemia specifically activates ATF6 pathway, which promotes the expression of proapoptotic CHOP and DN. Of note, activation of the PERK-ATF4 pathway was not observed in DN, suggesting cell- and disease-specific regulation of the UPR. The loss of the sXBP1 function often results in hyperactivation of IRE1α. The IRE1α-TRAF2/JNK and IRE1α-RIDD axis activates BAX/BAK mediated mitochondrial dysfunction and apoptosis by activating caspase-2 or caspase-8 dependent activation of BH3-interacting domain death agonist (BID). Additionally, the IRE1α-RIDD axis promotes degradation of microRNA-17(miR-17), which stabilizes the thioredoxin-interacting protein (TXNIP) and promotes inflammasome activation. Inflammasome activation mediated by TXNIP or mitochondrial reactive oxygen species (ROS) promotes caspase-1/IL-1β/IL-18 dependent sterile inflammation. The IRE1α-TRAF2/JNK signaling also modulates autophagy. Additionally, persistent activation of ATF6α in DN may promote a CHOP-dependent apoptosis program. CHOP promotes ER stress induced apoptosis by activating death receptor 5 (DR5) dependent caspase-8 activation or by activating the Bcl-2 and BH3-only family members NOXA, PUMA, BID, BAX, and BAK.
